DDB2 (Homo sapiens): relations recorded in Comparative Toxicogenomics Database
Gene-to-gene relations here were derived automatically, often by joining two papers through a shared chemical. They need not mean that one gene acts on the other.

DDB2 controls expression of SOD2 [PMID 24964743].
DDB2 has its expression controlled by NOG [PMID 27188386]; TP53 [PMID 11971958, 17982676, 18089819, 36634904].
DDB2 is affected by 17beta-estradiol [PMID 19167446, 31614463]; 2,3,7,8-tetrachlorodibenzodioxine; 2,4-D [PMID 15878651]; 2,4-dibromophenyl 2,4,6-tribromophenyl ether [PMID 31675489]; 3,3',5,5'-tetrabromobisphenol A [PMID 31675489]; 5-aza-2'-deoxycytidine [PMID 23300844]; 5-fluorouracil [PMID 15331170, 16584549, 17982676, 22525470]; Arsenic [PMID 19945496, 25304211]; Arsenic Trioxide [PMID 25873331]; Copper [PMID 30911355]; Delta(9)-tetrahydrocannabinol [PMID 29691375]; Enterolactone [PMID 19167446]; FR900359 [PMID 37730182]; N(alpha)-methyl-L-tryptophan [PMID 31054353]; Nonidet P-40 [PMID 26552463]; Resveratrol [PMID 19167446, 23557933, 25888808]; T-2 toxin [PMID 31863870]; Zinc deficiency [PMID 12888634]; adefovir pivoxil [PMID 25596134]; aflatoxin B1 [PMID 19770486, 20106945, 21632981, 21641981, 22100608, 27153756 and 1 more]; aristolochic acid A [PMID 33212167]; benzo[a]pyrene [PMID 15735009, 20064835, 20106945, 20624995, 21632981, 21873647 and 7 more]; benzo[a]pyrene diol epoxide I [PMID 18085531, 27694624, 28593498]; bisphenol A [PMID 21786754, 30903817, 31675489]; butanal [PMID 26079696].
DDB2 is affected by cadmium dichloride [PMID 24794047, 25596134, 26472689, 26525392]; calcitriol [PMID 21592394]; chelator [PMID 30911355]; cidofovir anhydrous [PMID 25596134]; cisplatin [PMID 21532991, 21858171, 23300844, 25596134, 27594783, 33545341]; clodronic acid [PMID 25596134]; cobalt dichloride [PMID 19320972]; copper(II) sulfate [PMID 19549813]; coumestrol [PMID 19167446]; cyclosporin A [PMID 20106945, 21632981, 25562108, 27989131]; decabromodiphenyl ether [PMID 31675489]; deoxynivalenol [PMID 31863870]; dibenzo[a,l]pyrene [PMID 15735009, 22409540]; dimethylarsinic acid [PMID 23192986]; dioxygen [PMID 25596134]; dorsomorphin [PMID 27188386]; doxorubicin [PMID 36634904]; ethyl methanesulfonate [PMID 23649840]; fluvastatin [PMID 24964743]; formaldehyde [PMID 23649840]; hydrogen peroxide [PMID 20044591]; hydroxyurea [PMID 18647660]; irinotecan [PMID 15956246]; ivermectin [PMID 32959892]; leflunomide [PMID 28988120].
DDB2 is affected by lycopene [PMID 16886892]; methyl methanesulfonate [PMID 23649840, 26011545]; methylarsonic acid [PMID 23192986]; methylarsonous acid [PMID 19945496, 22108045]; mevalonic acid [PMID 24964743]; mitomycin C [PMID 18647660]; morphine [PMID 19397953]; naloxone [PMID 19397953]; nimustine; ozone [PMID 27206323]; paracetamol [PMID 22230336, 33387578]; paraquat [PMID 23613995]; perfluorooctanoic acid [PMID 26879310]; phenobarbital [PMID 19159669, 23091169]; piroxicam [PMID 21858171]; potassium bromate [PMID 30559759]; quercetin [PMID 21632981]; sodium arsenite [PMID 12377979, 23192986, 25873331, 25879800, 28237621]; sulforaphane [PMID 31838189]; sunitinib [PMID 31533062]; tert-butyl hydroperoxide [PMID 15336504]; testosterone [PMID 21592394]; trichostatin A [PMID 26272509, 27188386]; tris(2-butoxyethyl) phosphate [PMID 29024780]; urethane [PMID 28818685].
DDB2 is affected by valproic acid [PMID 23179753, 25979313, 28001369, 29154799].